Reaction catalysed:
- 2 a quinone + NADPH + H(+) = 2 a 1,4-benzosemiquinone + NADP(+)
Rhea reactions: 2 a quinone + NADPH + H(+) = 2 a 1,4-benzosemiquinone + NADP(+) (RHEA:14269); 2 1,2-naphthoquinone + NADPH + H(+) = 2 1,2-naphthosemiquinone + NADP(+) (RHEA:85243); 2 9,10-phenanthroquinone + NADPH + H(+) = 2 9,10-phenanthrosemiquinone + NADP(+) (RHEA:85247)

Swiss-Prot proteins (24 in 18 organisms):
- Bos taurus (Bovine): CRYZ (O97764)
- Cavia porcellus (Guinea pig): CRYZ (P11415)
- Danio rerio (Zebrafish) (Brachydanio rerio): vat1 (Q8JFV8)
- Escherichia coli (strain K12): qorA (P28304)
- Homo sapiens (Human): TP53I3 (Q53FA7), CRYZ (Q08257), VAT1L (Q9HCJ6), VAT1 (Q99536)
- Lama guanicoe (Guanaco) (Lama glama guanicoe): CRYZ (Q28452)
- Leishmania amazonensis: P42865
- Mus musculus (Mouse): Cryz (P47199), Vat1l (Q80TB8), Vat1 (Q62465)
- Pongo abelii (Sumatran orangutan) (Pongo pygmaeus abelii): CRYZ (Q5R4S7)
- Pseudomonas aeruginosa (strain ATCC 15692 / DSM 22644 / CIP 104116 / JCM 14847 / LMG 12228 / 1C / PRS 101 / PAO1): qor (P43903)
- Rattus norvegicus (Rat): Cryz (Q6AYT0), Vat1 (Q3MIE4)
- Saccharomyces cerevisiae (strain ATCC 204508 / S288c) (Baker's yeast): ZTA1 (P38230)
- Salmonella typhimurium (strain LT2 / SGSC1412 / ATCC 700720): qor (P40783)
- Schizosaccharomyces pombe (strain 972 / ATCC 24843) (Fission yeast): zta1 (O74489)
- Sus scrofa (Pig): CRYZ (Q0MVN8)
- Tetronarce californica (Pacific electric ray) (Torpedo californica): P19333
- Triphysaria versicolor (Yellow owl's clover): Q9AYU1
- Verticillium dahliae (strain VdLs.17 / ATCC MYA-4575 / FGSC 10137) (Verticillium wilt): PKS9 (G2XER7)

This is EC 1.6.5.5, NADPH:quinone reductase.
Other names: quinone oxidoreductase; zeta-crystallin
Class: Oxidoreductases (EC 1.-.-.-) > Acting on NADH or NADPH (EC 1.6.-.-) > With a quinone or similar compound as acceptor (EC 1.6.5.-)
Comments:
- Specific for NADPH.
- Catalyzes the one-electron reduction of certain quinones, with the orthoquinones 1,2-naphthoquinone and 9,10-phenanthrenequinone being the best substrates.
- Dicoumarol (cf. EC 1.6.5.2) and nitrofurantoin are competitive inhibitors with respect to the quinone substrate.
- The semiquinone free-radical product may be non-enzymically reduced to the hydroquinone or oxidized back to quinone in the presence of O2.
- Abundant in the lens of the eye of some mammalian species.
